# NK2 receptor
Class: G protein-coupled receptor
Family: Tachykinin receptors
Genes: human TACR2; mouse Tacr2; rat Tacr2

Ligands:
Endogenous: neurokinin A [TAC1|Tac1|Tac1] (agonist, full agonist; pKi 8.0-9.1; human; PMID 11786503, 9190866, 7682062, 11137709)
Endogenous: neurokinin B [TAC3|Tac2|Tac3|TAC3] (agonist, full agonist; pKi 5.0-7.7; human; PMID 9190866, 7682062)
Endogenous: substance P [TAC1|Tac1|Tac1] (agonist, full agonist; pKi 5.9-6.9; human; PMID 11786503, 9190866, 7682062)
EB1002 (agonist, selective; pEC50 7.3; mouse; PMID 39537932)
GR64349 (agonist, full agonist, selective; pEC50 8.4; rat; PMID 1331460)
[βAla8]neurokinin A-(4-10) (agonist, full agonist, selective; pKd 6.0; human; PMID 7682062)
[125I]NKA (human, mouse, rat) (agonist, full agonist; pKd 9.3; human; PMID 10455255)
[Lys5,Me-Leu9,Nle10]NKA-(4-10) (agonist, full agonist, selective; pIC50 8.8-9.4; rat; PMID 9718274)
[Phe(Me)7]neurokinin B (agonist, full agonist; pKi 6.9; human; PMID 9190866)
hemokinin 1 [Tac4] (agonist, full agonist; pKi 6.3; human; PMID 11786503)
neurokinin A [TAC1|Tac1|Tac1] (agonist; pEC50 8.9; guinea pig; PMID 2426129)
neuropeptide γ [TAC1|Tac1|Tac1] (agonist; pEC50 9.5; guinea pig; PMID 1311427)
neuropeptide K [TAC1|Tac1] (agonist; pEC50 8.8; guinea pig; PMID 1311427)
FK-888 (antagonist; pKi 6.1; human; PMID 11937780)
GR 159897 (antagonist, selective; pKd 7.8-9.5; human; PMID 7682062, 7562907, 7713168)
GR100679 (antagonist; human; PMID 8210508)
GR94800 (antagonist, selective; pKi 9.8; human; PMID 8027981)
MEN 10376 (antagonist; pKi 8.1; human; PMID 7682062)
MEN10627 (antagonist, selective; pKi 9.2; human; PMID 11063600)
R396 (antagonist; pKi 6.5; human; PMID 7682062)
SB 414240 (antagonist; pKi 9.0; human; PMID 11356103)
SCH 206272 (antagonist; pKi 9.4; human; PMID 12206858)
YM44778 (antagonist; pKi 8.6; human; PMID 11937780)
YM44781 (antagonist; pKi 9.9; human; PMID 11937780)
YM49598 (antagonist; pKi 6.8; human; PMID 11937780)
ZM 253270 (antagonist; pKi 3.8; human; PMID 7562491)
ZM 253270 (antagonist, selective; pKi 5.0; guinea pig; PMID 7562491)
ZM-274773 (antagonist, selective; pKi 8.6; human; PMID 22149761)
[3H]GR100679 (antagonist; pKd 9.2; human; PMID 8210508)
[3H]saredutant (antagonist; pKd 9.7; rat; PMID 7719707)
ibodutant (antagonist; pKi 9.8-10.3; human; PMID 16979621)
nepadutant (antagonist, selective; pKi 8.5-8.7; human; PMID 16979621, 9484857)
osanetant (antagonist; pKi 7.3-7.8; human; PMID 9190866, 12206858)
saredutant (antagonist; pKi 9.2-9.4; rat; PMID 1313515)
saredutant (antagonist, selective; pIC50 10.2; guinea pig; PMID 1334836)
saredutant (antagonist, selective; pKi 9.4-9.7; human; PMID 9190866, 12206858, 7682062)
talnetant (antagonist; pKi 6.8-6.9; human; PMID 9190866)

Rank order of potency: neurokinin A > neurokinin B >> substance P (Human)
Rank order of potency: neurokinin A > neurokinin B >> substance P (Mouse)
Rank order of potency: neurokinin A > neurokinin B >> substance P (Pig)
Rank order of potency: neurokinin A > neurokinin B >> substance P (Rat)